MNXR167485: reaction in the MetaNetX namespace

Reaction: 2 Fe(II)-[cytochrome b5] + tetracosanoate + O2 = 2 Fe(III)-[cytochrome b5] + (R)-2-hydroxytetracosanoate + H2O
Not balanced or not checked.
Compounds:
- Fe(II)-[cytochrome b5] (MNXM1090125; rheaG:10438)
- tetracosanoate (MNXM3297; chebi:31014), C24H47O2, charge -1, SMILES CCCCCCCCCCCCCCCCCCCCCCCC(=O)[O-]
- O2 (MNXM735438; chebi:15379), O2, charge 0, SMILES O=O
- Fe(III)-[cytochrome b5] (MNXM1090126; rheaG:10439)
- (R)-2-hydroxytetracosanoate (MNXM24312; chebi:75935), C24H47O3, charge -1, SMILES CCCCCCCCCCCCCCCCCCCCCC[C@@H](O)C(=O)[O-]
- H2O (WATER; mnx:WATER), H2O, charge 0, SMILES [H]O[H]

The same reaction in each source database:
- Rhea 38559: tetracosanoate + 2 Fe(II)-[cytochrome b5] + O2 + 2 H(+) = (R)-2-hydroxytetracosanoate + 2 Fe(III)-[cytochrome b5] + H2O
